Organism: Rhizobium etli

Sub-pathway: N(2)-acetyl-L-ornithine from L-glutamate
Step 3 of 4: N-acetyl-gamma-glutamyl-phosphate reductase, gene argC, UniProt Q9AKR8, EC 1.2.1.38
  N-acetyl-L-glutamate 5-semialdehyde + phosphate + NADP(+) = N-acetyl-L-glutamyl 5-phosphate + NADPH + H(+) [RHEA:21588]
  Location: Cytoplasm
  Function: Catalyzes the NADPH-dependent reduction of N-acetyl-5-glutamyl phosphate to yield N-acetyl-L-glutamate 5-semialdehyde.
  Evidence for the pathway: by sequence model

Pathway: L-arginine biosynthesis (amino-acid biosynthesis) in Rhizobium etli.
